Targeted and Off-Target (Bystander and Abscopal) Effects of Radiation Therapy: Redox Mechanisms and Risk/Benefit Analysis
Targeted and Off-Target (Bystander and Abscopal) Effects of Radiation Therapy: Redox Mechanisms and Risk/Benefit Analysis. Jean-Pierre Pouget, et al. Antioxid Redox Signal. 2018 Nov 20;29(15):1447-1487. PMC6199630, FIG. 6.

DNA damage-mediated activation of ATM signaling pathways. (A) The DNA damage repair mechanism includes sensors, transducers, and effectors. Sensors, such as the MRN complex, recognize the DNA structure modifications induced by DNA DSBs. Transducers are ATM (and ATR involved in HRR) PI3K involved in phosphorylation of many effector proteins that control cell cycle progression (CHK1 and CHK2), DNA repair (via, for instance, NHEJ mechanisms), and apoptosis. The intrinsic apoptotic signaling pathway relies on p53 stabilization, followed by PUMA transcription and BAX activation. MDM2 ubiquitin ligase activity plays a central role in keeping a low p53 concentration in non-ATM-activated cells. On ATM activation, MDM2 ubiquitin ligase activity is inhibited and p53 stabilized. PUMA frees the proapoptotic BAX/BAK proteins (members of the BCL2-family) that can transfer to mitochondria where they promote cytochrome C, AIF, and SMAC release and further activation of caspases. In the extrinsic apoptotic signaling pathway, death receptor (TNF-R, TRAIL-R, and FAS) activation leads to BID cleavage by caspase 8 and further release of cytochrome C. ATM-mediated phosphorylation of H2AX triggers recruitment of MDC1, which in turn recruits more MRN complexes and activated ATM to the damaged chromatin. This promotes H2AX phosphorylation and spreads ATM and H2AX phosphorylation over a large chromatin domain. (B) ATM structure. ATM is a 350 kDa protein (3056 amino acids) and a member of the PIKK family. It includes HEAT repeats, FAT, PI3K, and FATC domains. The HEAT repeats allow NBS1 binding. Post-translational modifications include autophosphorylation (at Ser 1981, Ser 367, Ser 1893, Ser 2996) and TIP 60 acetylation at Lys 3016 (, , , ). 53BP1, p53-binding protein 1; AIF, apoptosis-inducing factor; ATM, ataxia-telangiectasia mutated; ATR, ATM- and Rad3-related; BID, BH3 interacting-domain death agonist; BRCA1, breast cancer type 1; CHK1, checkpoint kinase 1; CHK2, checkpoint kinase 2; FAT, FRAP-ATM-TRRAP; FATC, FAT C-terminal; HEAT, Huntington-elongation factor 3-protein phosphatase 2A-TOR1; HRR, homologous recombination repair; MDC1, mediator of DNA damage checkpoint protein 1; MDM2, mouse double minute 2 homologue; MRN, MRE11–RAD50–NBS1; NHEJ, nonhomologous end joining; PI3K, phosphatidylinositol-3-kinase; PIKK, phosphatidylinositol 3-kinase-related kinase; PUMA, p53-upregulated modulator of apoptosis; SMAC, second mitochondria-derived activator of caspases; TNF, tumor necrosis factor; TRAIL, TNF-related apoptosis-inducing ligand. To see this illustration in color, the reader is referred to the web version of this article at www.liebertpub.com/ars

Automatic matches of the figure's words to Homo sapiens gene names (unchecked): ATM, MRE11, RAD50, BRCA1, MDC1, BID, MDM2, BAX
